Gradient Descent Optimization in Gene Regulatory Pathways
Gradient Descent Optimization in Gene Regulatory Pathways. Mouli Das, et al. PLoS One. 2010;5(9):e12475. PMC2933224, F1

Two optimal regulatory pathways obtained by the present method are shown by bold black arrows, and one extreme regulatory pathway obtained by the extreme pathway analysis is shown by white arrows.

Possible Homo sapiens genes, matched automatically to the figure's text: CASP4, DAXX, CASP6, FADD, CASP3, FAS, CASP7, TRADD, CASP2, CASP9
